A KEGG ortholog group

Functional classification
* KEGG Orthology (KO) > Brite Hierarchies > Protein families: signaling and cellular processes > Secretion system
* Enzymes > 7. Translocases > 7.4  Catalysing the translocation of amino acids and peptides > 7.4.2  Linked to the hydrolysis of a nucleoside triphosphate > 7.4.2.8  protein-secreting ATPase
* Secretion system > Type IV secretion system > Pertussis toxin exporter

The ortholog described above: type IV secretion system protein PtlC
KEGG ortholog K12080
Symbol: ptlC
EC: 7.4.2.8

Cross-references
* COG: COG3451
* GO: 0008564
* TC: 3.A.7.3.1

References
* Verma A and Burns DL. Requirements for assembly of PtlH with the pertussis toxin transporter apparatus of Bordetella pertussis. Infect Immun 75:2297-306 (2007) doi:10.1128/IAI.00008-07
* Burns DL et al. Analysis of subassemblies of pertussis toxin subunits in vivo and their interaction with the ptl transport apparatus. Infect Immun 72:5365-72 (2004) doi:10.1128/IAI.72.9.5365-5372.2004
